Cd320
Organism: Mus musculus
Protein name: CD320 antigen

Ligands in cell-cell communication lists:
- Tcn2 (Transcobalamin-2): listed by ConnectomeDB2025; inferred from the human pair; PMID 27411955